RHEA:77995: 9-hydroxy-octadecanoate + a 1,2-diacyl-sn-glycerol = 9-(acyloxy)-octadecanoate + a 2-acylglycerol

Left side:
- 9-hydroxy-octadecanoate [9-hydroxyoctadecanoate]: CHEBI:136286; formula C18H35O3, charge -1; SMILES CCCCCCCCCC(O)CCCCCCCC(=O)[O-]
- a 1,2-diacyl-sn-glycerol [1,2-diacyl-sn-glycerol]: CHEBI:17815; formula C5H6O5R2, charge 0; SMILES [1*]C(=O)OC[C@H](CO)OC([2*])=O
Right side:
- 9-(acyloxy)-octadecanoate [9-(acyloxy)-stearate(1−)]: CHEBI:228230; formula C19H34O4R, charge -1; SMILES *C(=O)OC(CCCCCCCCC)CCCCCCCC(=O)[O-]
- a 2-acylglycerol [2-monoglyceride]: CHEBI:17389; formula C4H7O4R, charge 0; SMILES [1*]C(=O)OC(CO)CO
Reaction SMILES (left to right): CCCCCCCCCC(O)CCCCCCCC(=O)[O-].[1*]C(=O)OC[C@H](CO)OC([2*])=O>>*C(=O)OC(CCCCCCCCC)CCCCCCCC(=O)[O-].[1*]C(=O)OC(CO)CO
Status: approved, chemically balanced.
General form of 1 reaction(s):
- 9-hydroxy-octadecanoate + 1,2-di-(9Z-octadecenoyl)-sn-glycerol = 9-(9Z-octadecenoyloxy)-octadecanoate + 2-(9Z-octadecenoyl)-glycerol (RHEA:75031)

Literature: PMID:35676490
